Data on one enzyme class from the literature (BRENDA)

Natural substrates and products:
- L-cysteate -> taurine + CO2; Gallus gallus [Malatesta 2020]

Substrates and products:
- L-cysteate -> taurine + CO2 (strong preference for L-cysteate); Gallus gallus [Malatesta 2020]

Cofactors:
- pyridoxal 5'-phosphate (required); Gallus gallus [Malatesta 2020]

Enzyme: EC 4.1.1.122: L-cysteate decarboxylase.
KEGG pathways: Taurine and hypotaurine metabolism
MetaCyc pathways: taurine biosynthesis III
Protein:
- Gallus gallus [Malatesta 2020]
Names used:
- CAD; Gallus gallus [Malatesta 2020]
- Cysteic acid decarboxylase; Gallus gallus [Malatesta 2020]

References:
[Malatesta 2020] Malatesta, M.; Mori, G.; Acquotti, D.; Campanini, B.; Peracchi, A.; Antin, P.; Percudani, R. Birth of a pathway for sulfur metabolism in early amniote evolution (2020), Nat. Ecol. Evol., 4, 1239-1246 .